# CDP-diacylglycerol--inositol 3-phosphatidyltransferase (CDIPT, UniProt O14735)

Organism: Homo sapiens
Cofactors: Magnesium, Manganese
EC: 2.7.8.11

## Reactions catalysed
CDP-DG(16:0/16:0) => PI(16:0/16:0)
CDP-DG(16:0/18:1(9Z)) + myo-Inositol => PI(16:0/18:1(9Z)) + Cytidine monophosphate

## Function
Catalyzes the biosynthesis of phosphatidylinositol (PtdIns) as well as PtdIns:inositol exchange reaction. May thus act to reduce an excessive cellular PtdIns content. The exchange activity is due to the reverse reaction of PtdIns synthase and is dependent on CMP, which is tightly bound to the enzyme.